Curated chemical-gene interactions, Comparative Toxicogenomics Database (part 7 of 16)
Organism: Mus musculus

- [the compound co-treated with 2,5,2',5'-tetrachlorobiphenyl co-treated with 2,4,5,2',5'-pentachlorobiphenyl co-treated with 2,2',3',4,4',5-hexachlorobiphenyl co-treated with 2,4,5,2',4',5'-hexachlorobiphenyl co-treated with PCB 180] results in decreased expression of HINT2 mRNA (PMID 25510870)
- [the compound co-treated with 2,5,2',5'-tetrachlorobiphenyl co-treated with 2,4,5,2',5'-pentachlorobiphenyl co-treated with 2,2',3',4,4',5-hexachlorobiphenyl co-treated with 2,4,5,2',4',5'-hexachlorobiphenyl co-treated with PCB 180] results in increased expression of HIRIP3 mRNA (PMID 25510870)
- [the compound co-treated with 2,5,2',5'-tetrachlorobiphenyl co-treated with 2,4,5,2',5'-pentachlorobiphenyl co-treated with 2,2',3',4,4',5-hexachlorobiphenyl co-treated with 2,4,5,2',4',5'-hexachlorobiphenyl co-treated with PCB 180] results in increased expression of HIVEP1 mRNA (PMID 25510870)
- [the compound co-treated with 2,5,2',5'-tetrachlorobiphenyl co-treated with 2,4,5,2',5'-pentachlorobiphenyl co-treated with 2,2',3',4,4',5-hexachlorobiphenyl co-treated with 2,4,5,2',4',5'-hexachlorobiphenyl co-treated with PCB 180] results in increased expression of HJURP mRNA (PMID 25510870)
- [the compound co-treated with 2,5,2',5'-tetrachlorobiphenyl co-treated with 2,4,5,2',5'-pentachlorobiphenyl co-treated with 2,2',3',4,4',5-hexachlorobiphenyl co-treated with 2,4,5,2',4',5'-hexachlorobiphenyl co-treated with PCB 180] results in decreased expression of HJV mRNA (PMID 25510870)
- [the compound co-treated with 2,5,2',5'-tetrachlorobiphenyl co-treated with 2,4,5,2',5'-pentachlorobiphenyl co-treated with 2,2',3',4,4',5-hexachlorobiphenyl co-treated with 2,4,5,2',4',5'-hexachlorobiphenyl co-treated with PCB 180] results in decreased expression of HMGA1 mRNA (PMID 25510870)
- [the compound co-treated with 2,5,2',5'-tetrachlorobiphenyl co-treated with 2,4,5,2',5'-pentachlorobiphenyl co-treated with 2,2',3',4,4',5-hexachlorobiphenyl co-treated with 2,4,5,2',4',5'-hexachlorobiphenyl co-treated with PCB 180] results in increased expression of HMGB2 mRNA (PMID 25510870)
- [the compound co-treated with 2,5,2',5'-tetrachlorobiphenyl co-treated with 2,4,5,2',5'-pentachlorobiphenyl co-treated with 2,2',3',4,4',5-hexachlorobiphenyl co-treated with 2,4,5,2',4',5'-hexachlorobiphenyl co-treated with PCB 180] results in increased expression of HMGB3 mRNA (PMID 25510870)
- [the compound co-treated with 2,5,2',5'-tetrachlorobiphenyl co-treated with 2,4,5,2',5'-pentachlorobiphenyl co-treated with 2,2',3',4,4',5-hexachlorobiphenyl co-treated with 2,4,5,2',4',5'-hexachlorobiphenyl co-treated with PCB 180] results in increased expression of HMMR mRNA (PMID 25510870)
- [the compound co-treated with 2,5,2',5'-tetrachlorobiphenyl co-treated with 2,4,5,2',5'-pentachlorobiphenyl co-treated with 2,2',3',4,4',5-hexachlorobiphenyl co-treated with 2,4,5,2',4',5'-hexachlorobiphenyl co-treated with PCB 180] results in decreased expression of HNF1A mRNA (PMID 25510870)
- [the compound co-treated with 2,5,2',5'-tetrachlorobiphenyl co-treated with 2,4,5,2',5'-pentachlorobiphenyl co-treated with 2,2',3',4,4',5-hexachlorobiphenyl co-treated with 2,4,5,2',4',5'-hexachlorobiphenyl co-treated with PCB 180] results in decreased expression of HNF4G mRNA (PMID 25510870)
- [the compound co-treated with 2,5,2',5'-tetrachlorobiphenyl co-treated with 2,4,5,2',5'-pentachlorobiphenyl co-treated with 2,2',3',4,4',5-hexachlorobiphenyl co-treated with 2,4,5,2',4',5'-hexachlorobiphenyl co-treated with PCB 180] results in increased expression of HNRNPDL mRNA (PMID 25510870)
- [the compound co-treated with 2,5,2',5'-tetrachlorobiphenyl co-treated with 2,4,5,2',5'-pentachlorobiphenyl co-treated with 2,2',3',4,4',5-hexachlorobiphenyl co-treated with 2,4,5,2',4',5'-hexachlorobiphenyl co-treated with PCB 180] results in decreased expression of HOXA11OS mRNA (PMID 25510870)
- [the compound co-treated with 2,5,2',5'-tetrachlorobiphenyl co-treated with 2,4,5,2',5'-pentachlorobiphenyl co-treated with 2,2',3',4,4',5-hexachlorobiphenyl co-treated with 2,4,5,2',4',5'-hexachlorobiphenyl co-treated with PCB 180] results in decreased expression of HOXD1 mRNA (PMID 25510870)
- [the compound co-treated with 2,5,2',5'-tetrachlorobiphenyl co-treated with 2,4,5,2',5'-pentachlorobiphenyl co-treated with 2,2',3',4,4',5-hexachlorobiphenyl co-treated with 2,4,5,2',4',5'-hexachlorobiphenyl co-treated with PCB 180] results in decreased expression of HPCAL4 mRNA (PMID 25510870)
- [the compound co-treated with 2,5,2',5'-tetrachlorobiphenyl co-treated with 2,4,5,2',5'-pentachlorobiphenyl co-treated with 2,2',3',4,4',5-hexachlorobiphenyl co-treated with 2,4,5,2',4',5'-hexachlorobiphenyl co-treated with PCB 180] results in decreased expression of HRH3 mRNA (PMID 25510870)
- [the compound co-treated with 2,5,2',5'-tetrachlorobiphenyl co-treated with 2,4,5,2',5'-pentachlorobiphenyl co-treated with 2,2',3',4,4',5-hexachlorobiphenyl co-treated with 2,4,5,2',4',5'-hexachlorobiphenyl co-treated with PCB 180] results in decreased expression of HS3ST1 mRNA (PMID 25510870)
- [the compound co-treated with 2,5,2',5'-tetrachlorobiphenyl co-treated with 2,4,5,2',5'-pentachlorobiphenyl co-treated with 2,2',3',4,4',5-hexachlorobiphenyl co-treated with 2,4,5,2',4',5'-hexachlorobiphenyl co-treated with PCB 180] results in decreased expression of HS3ST2 mRNA (PMID 25510870)
- [the compound co-treated with 2,5,2',5'-tetrachlorobiphenyl co-treated with 2,4,5,2',5'-pentachlorobiphenyl co-treated with 2,2',3',4,4',5-hexachlorobiphenyl co-treated with 2,4,5,2',4',5'-hexachlorobiphenyl co-treated with PCB 180] results in increased expression of HSD11B2 mRNA (PMID 25510870)
- [the compound co-treated with 2,5,2',5'-tetrachlorobiphenyl co-treated with 2,4,5,2',5'-pentachlorobiphenyl co-treated with 2,2',3',4,4',5-hexachlorobiphenyl co-treated with 2,4,5,2',4',5'-hexachlorobiphenyl co-treated with PCB 180] results in decreased expression of HSF3 mRNA (PMID 25510870)
- [the compound co-treated with 2,5,2',5'-tetrachlorobiphenyl co-treated with 2,4,5,2',5'-pentachlorobiphenyl co-treated with 2,2',3',4,4',5-hexachlorobiphenyl co-treated with 2,4,5,2',4',5'-hexachlorobiphenyl co-treated with PCB 180] results in decreased expression of HTR1B mRNA (PMID 25510870)
- [the compound co-treated with 2,5,2',5'-tetrachlorobiphenyl co-treated with 2,4,5,2',5'-pentachlorobiphenyl co-treated with 2,2',3',4,4',5-hexachlorobiphenyl co-treated with 2,4,5,2',4',5'-hexachlorobiphenyl co-treated with PCB 180] results in decreased expression of HTR2C mRNA (PMID 25510870)
- [the compound co-treated with 2,5,2',5'-tetrachlorobiphenyl co-treated with 2,4,5,2',5'-pentachlorobiphenyl co-treated with 2,2',3',4,4',5-hexachlorobiphenyl co-treated with 2,4,5,2',4',5'-hexachlorobiphenyl co-treated with PCB 180] results in decreased expression of HTR4 mRNA (PMID 25510870)
- [the compound co-treated with 2,5,2',5'-tetrachlorobiphenyl co-treated with 2,4,5,2',5'-pentachlorobiphenyl co-treated with 2,2',3',4,4',5-hexachlorobiphenyl co-treated with 2,4,5,2',4',5'-hexachlorobiphenyl co-treated with PCB 180] results in increased expression of HUNK mRNA (PMID 25510870)
- [the compound co-treated with 2,5,2',5'-tetrachlorobiphenyl co-treated with 2,4,5,2',5'-pentachlorobiphenyl co-treated with 2,2',3',4,4',5-hexachlorobiphenyl co-treated with 2,4,5,2',4',5'-hexachlorobiphenyl co-treated with PCB 180] results in decreased expression of IAPP mRNA (PMID 25510870)
- [the compound co-treated with 2,5,2',5'-tetrachlorobiphenyl co-treated with 2,4,5,2',5'-pentachlorobiphenyl co-treated with 2,2',3',4,4',5-hexachlorobiphenyl co-treated with 2,4,5,2',4',5'-hexachlorobiphenyl co-treated with PCB 180] results in decreased expression of ICE2 mRNA (PMID 25510870)
- [the compound co-treated with 2,5,2',5'-tetrachlorobiphenyl co-treated with 2,4,5,2',5'-pentachlorobiphenyl co-treated with 2,2',3',4,4',5-hexachlorobiphenyl co-treated with 2,4,5,2',4',5'-hexachlorobiphenyl co-treated with PCB 180] results in decreased expression of IFIH1 mRNA (PMID 25510870)
- [the compound co-treated with 2,5,2',5'-tetrachlorobiphenyl co-treated with 2,4,5,2',5'-pentachlorobiphenyl co-treated with 2,2',3',4,4',5-hexachlorobiphenyl co-treated with 2,4,5,2',4',5'-hexachlorobiphenyl co-treated with PCB 180] results in decreased expression of IFNA13 mRNA (PMID 25510870)
- [the compound co-treated with 2,5,2',5'-tetrachlorobiphenyl co-treated with 2,4,5,2',5'-pentachlorobiphenyl co-treated with 2,2',3',4,4',5-hexachlorobiphenyl co-treated with 2,4,5,2',4',5'-hexachlorobiphenyl co-treated with PCB 180] results in decreased expression of IFT88OS mRNA (PMID 25510870)
- [the compound co-treated with 2,5,2',5'-tetrachlorobiphenyl co-treated with 2,4,5,2',5'-pentachlorobiphenyl co-treated with 2,2',3',4,4',5-hexachlorobiphenyl co-treated with 2,4,5,2',4',5'-hexachlorobiphenyl co-treated with PCB 180] results in increased expression of IGF1OS mRNA (PMID 25510870)
- [the compound co-treated with 2,5,2',5'-tetrachlorobiphenyl co-treated with 2,4,5,2',5'-pentachlorobiphenyl co-treated with 2,2',3',4,4',5-hexachlorobiphenyl co-treated with 2,4,5,2',4',5'-hexachlorobiphenyl co-treated with PCB 180] results in increased expression of IGFBPL1 mRNA (PMID 25510870)
- [the compound co-treated with 2,5,2',5'-tetrachlorobiphenyl co-treated with 2,4,5,2',5'-pentachlorobiphenyl co-treated with 2,2',3',4,4',5-hexachlorobiphenyl co-treated with 2,4,5,2',4',5'-hexachlorobiphenyl co-treated with PCB 180] results in decreased expression of IGKV6-20 mRNA (PMID 25510870)
- [the compound co-treated with 2,5,2',5'-tetrachlorobiphenyl co-treated with 2,4,5,2',5'-pentachlorobiphenyl co-treated with 2,2',3',4,4',5-hexachlorobiphenyl co-treated with 2,4,5,2',4',5'-hexachlorobiphenyl co-treated with PCB 180] results in increased expression of IGSF10 mRNA (PMID 25510870)
- [the compound co-treated with 2,5,2',5'-tetrachlorobiphenyl co-treated with 2,4,5,2',5'-pentachlorobiphenyl co-treated with 2,2',3',4,4',5-hexachlorobiphenyl co-treated with 2,4,5,2',4',5'-hexachlorobiphenyl co-treated with PCB 180] results in increased expression of IGSF9 mRNA (PMID 25510870)
- [the compound co-treated with 2,5,2',5'-tetrachlorobiphenyl co-treated with 2,4,5,2',5'-pentachlorobiphenyl co-treated with 2,2',3',4,4',5-hexachlorobiphenyl co-treated with 2,4,5,2',4',5'-hexachlorobiphenyl co-treated with PCB 180] results in decreased expression of IGSF9B mRNA (PMID 25510870)
- [the compound co-treated with 2,5,2',5'-tetrachlorobiphenyl co-treated with 2,4,5,2',5'-pentachlorobiphenyl co-treated with 2,2',3',4,4',5-hexachlorobiphenyl co-treated with 2,4,5,2',4',5'-hexachlorobiphenyl co-treated with PCB 180] results in decreased expression of IL17D mRNA (PMID 25510870)
- [the compound co-treated with 2,5,2',5'-tetrachlorobiphenyl co-treated with 2,4,5,2',5'-pentachlorobiphenyl co-treated with 2,2',3',4,4',5-hexachlorobiphenyl co-treated with 2,4,5,2',4',5'-hexachlorobiphenyl co-treated with PCB 180] results in decreased expression of IL17RB mRNA (PMID 25510870)
- [the compound co-treated with 2,5,2',5'-tetrachlorobiphenyl co-treated with 2,4,5,2',5'-pentachlorobiphenyl co-treated with 2,2',3',4,4',5-hexachlorobiphenyl co-treated with 2,4,5,2',4',5'-hexachlorobiphenyl co-treated with PCB 180] results in decreased expression of IL1RAPL1 mRNA (PMID 25510870)
- [the compound co-treated with 2,5,2',5'-tetrachlorobiphenyl co-treated with 2,4,5,2',5'-pentachlorobiphenyl co-treated with 2,2',3',4,4',5-hexachlorobiphenyl co-treated with 2,4,5,2',4',5'-hexachlorobiphenyl co-treated with PCB 180] results in decreased expression of IL23A mRNA (PMID 25510870)
- [the compound co-treated with 2,5,2',5'-tetrachlorobiphenyl co-treated with 2,4,5,2',5'-pentachlorobiphenyl co-treated with 2,2',3',4,4',5-hexachlorobiphenyl co-treated with 2,4,5,2',4',5'-hexachlorobiphenyl co-treated with PCB 180] results in increased expression of IL2RA mRNA (PMID 25510870)
- [the compound co-treated with 2,5,2',5'-tetrachlorobiphenyl co-treated with 2,4,5,2',5'-pentachlorobiphenyl co-treated with 2,2',3',4,4',5-hexachlorobiphenyl co-treated with 2,4,5,2',4',5'-hexachlorobiphenyl co-treated with PCB 180] results in increased expression of IL2RB mRNA (PMID 25510870)
- [the compound co-treated with 2,5,2',5'-tetrachlorobiphenyl co-treated with 2,4,5,2',5'-pentachlorobiphenyl co-treated with 2,2',3',4,4',5-hexachlorobiphenyl co-treated with 2,4,5,2',4',5'-hexachlorobiphenyl co-treated with PCB 180] results in decreased expression of IL4RA mRNA (PMID 25510870)
- [the compound co-treated with 2,5,2',5'-tetrachlorobiphenyl co-treated with 2,4,5,2',5'-pentachlorobiphenyl co-treated with 2,2',3',4,4',5-hexachlorobiphenyl co-treated with 2,4,5,2',4',5'-hexachlorobiphenyl co-treated with PCB 180] results in decreased expression of IL7 mRNA (PMID 25510870)
- [the compound co-treated with 2,5,2',5'-tetrachlorobiphenyl co-treated with 2,4,5,2',5'-pentachlorobiphenyl co-treated with 2,2',3',4,4',5-hexachlorobiphenyl co-treated with 2,4,5,2',4',5'-hexachlorobiphenyl co-treated with PCB 180] results in decreased expression of ILRUN mRNA (PMID 25510870)
- [the compound co-treated with 2,5,2',5'-tetrachlorobiphenyl co-treated with 2,4,5,2',5'-pentachlorobiphenyl co-treated with 2,2',3',4,4',5-hexachlorobiphenyl co-treated with 2,4,5,2',4',5'-hexachlorobiphenyl co-treated with PCB 180] results in increased expression of INCENP mRNA (PMID 25510870)
- [the compound co-treated with 2,5,2',5'-tetrachlorobiphenyl co-treated with 2,4,5,2',5'-pentachlorobiphenyl co-treated with 2,2',3',4,4',5-hexachlorobiphenyl co-treated with 2,4,5,2',4',5'-hexachlorobiphenyl co-treated with PCB 180] results in increased expression of ING5 mRNA (PMID 25510870)
- [the compound co-treated with 2,5,2',5'-tetrachlorobiphenyl co-treated with 2,4,5,2',5'-pentachlorobiphenyl co-treated with 2,2',3',4,4',5-hexachlorobiphenyl co-treated with 2,4,5,2',4',5'-hexachlorobiphenyl co-treated with PCB 180] results in decreased expression of INHBE mRNA (PMID 25510870)
- [the compound co-treated with 2,5,2',5'-tetrachlorobiphenyl co-treated with 2,4,5,2',5'-pentachlorobiphenyl co-treated with 2,2',3',4,4',5-hexachlorobiphenyl co-treated with 2,4,5,2',4',5'-hexachlorobiphenyl co-treated with PCB 180] results in increased expression of INO80D mRNA (PMID 25510870)
- [the compound co-treated with 2,5,2',5'-tetrachlorobiphenyl co-treated with 2,4,5,2',5'-pentachlorobiphenyl co-treated with 2,2',3',4,4',5-hexachlorobiphenyl co-treated with 2,4,5,2',4',5'-hexachlorobiphenyl co-treated with PCB 180] results in decreased expression of INPP4A mRNA (PMID 25510870)
- [the compound co-treated with 2,5,2',5'-tetrachlorobiphenyl co-treated with 2,4,5,2',5'-pentachlorobiphenyl co-treated with 2,2',3',4,4',5-hexachlorobiphenyl co-treated with 2,4,5,2',4',5'-hexachlorobiphenyl co-treated with PCB 180] results in decreased expression of INPP5A mRNA (PMID 25510870)
- [the compound co-treated with 2,5,2',5'-tetrachlorobiphenyl co-treated with 2,4,5,2',5'-pentachlorobiphenyl co-treated with 2,2',3',4,4',5-hexachlorobiphenyl co-treated with 2,4,5,2',4',5'-hexachlorobiphenyl co-treated with PCB 180] results in increased expression of INSM1 mRNA (PMID 25510870)
- [the compound co-treated with 2,5,2',5'-tetrachlorobiphenyl co-treated with 2,4,5,2',5'-pentachlorobiphenyl co-treated with 2,2',3',4,4',5-hexachlorobiphenyl co-treated with 2,4,5,2',4',5'-hexachlorobiphenyl co-treated with PCB 180] results in increased expression of INSM2 mRNA (PMID 25510870)
- [the compound co-treated with 2,5,2',5'-tetrachlorobiphenyl co-treated with 2,4,5,2',5'-pentachlorobiphenyl co-treated with 2,2',3',4,4',5-hexachlorobiphenyl co-treated with 2,4,5,2',4',5'-hexachlorobiphenyl co-treated with PCB 180] results in increased expression of INTS11 mRNA (PMID 25510870)
- [the compound co-treated with 2,5,2',5'-tetrachlorobiphenyl co-treated with 2,4,5,2',5'-pentachlorobiphenyl co-treated with 2,2',3',4,4',5-hexachlorobiphenyl co-treated with 2,4,5,2',4',5'-hexachlorobiphenyl co-treated with PCB 180] results in increased expression of INTS7 mRNA (PMID 25510870)
- [the compound co-treated with 2,5,2',5'-tetrachlorobiphenyl co-treated with 2,4,5,2',5'-pentachlorobiphenyl co-treated with 2,2',3',4,4',5-hexachlorobiphenyl co-treated with 2,4,5,2',4',5'-hexachlorobiphenyl co-treated with PCB 180] results in increased expression of INTU mRNA (PMID 25510870)
- [the compound co-treated with 2,5,2',5'-tetrachlorobiphenyl co-treated with 2,4,5,2',5'-pentachlorobiphenyl co-treated with 2,2',3',4,4',5-hexachlorobiphenyl co-treated with 2,4,5,2',4',5'-hexachlorobiphenyl co-treated with PCB 180] results in decreased expression of IPCEF1 mRNA (PMID 25510870)
- [the compound co-treated with 2,5,2',5'-tetrachlorobiphenyl co-treated with 2,4,5,2',5'-pentachlorobiphenyl co-treated with 2,2',3',4,4',5-hexachlorobiphenyl co-treated with 2,4,5,2',4',5'-hexachlorobiphenyl co-treated with PCB 180] results in decreased expression of IPW mRNA (PMID 25510870)
- [the compound co-treated with 2,5,2',5'-tetrachlorobiphenyl co-treated with 2,4,5,2',5'-pentachlorobiphenyl co-treated with 2,2',3',4,4',5-hexachlorobiphenyl co-treated with 2,4,5,2',4',5'-hexachlorobiphenyl co-treated with PCB 180] results in increased expression of IQGAP3 mRNA (PMID 25510870)
- [the compound co-treated with 2,5,2',5'-tetrachlorobiphenyl co-treated with 2,4,5,2',5'-pentachlorobiphenyl co-treated with 2,2',3',4,4',5-hexachlorobiphenyl co-treated with 2,4,5,2',4',5'-hexachlorobiphenyl co-treated with PCB 180] results in decreased expression of IQSEC3 mRNA (PMID 25510870)
- [the compound co-treated with 2,5,2',5'-tetrachlorobiphenyl co-treated with 2,4,5,2',5'-pentachlorobiphenyl co-treated with 2,2',3',4,4',5-hexachlorobiphenyl co-treated with 2,4,5,2',4',5'-hexachlorobiphenyl co-treated with PCB 180] results in decreased expression of IRAG1 mRNA (PMID 25510870)
- [the compound co-treated with 2,5,2',5'-tetrachlorobiphenyl co-treated with 2,4,5,2',5'-pentachlorobiphenyl co-treated with 2,2',3',4,4',5-hexachlorobiphenyl co-treated with 2,4,5,2',4',5'-hexachlorobiphenyl co-treated with PCB 180] results in decreased expression of IRAK2 mRNA (PMID 25510870)
- [the compound co-treated with 2,5,2',5'-tetrachlorobiphenyl co-treated with 2,4,5,2',5'-pentachlorobiphenyl co-treated with 2,2',3',4,4',5-hexachlorobiphenyl co-treated with 2,4,5,2',4',5'-hexachlorobiphenyl co-treated with PCB 180] results in decreased expression of IRS3 mRNA (PMID 25510870)
- [the compound co-treated with 2,5,2',5'-tetrachlorobiphenyl co-treated with 2,4,5,2',5'-pentachlorobiphenyl co-treated with 2,2',3',4,4',5-hexachlorobiphenyl co-treated with 2,4,5,2',4',5'-hexachlorobiphenyl co-treated with PCB 180] results in decreased expression of ISCA1 mRNA (PMID 25510870)
- [the compound co-treated with 2,5,2',5'-tetrachlorobiphenyl co-treated with 2,4,5,2',5'-pentachlorobiphenyl co-treated with 2,2',3',4,4',5-hexachlorobiphenyl co-treated with 2,4,5,2',4',5'-hexachlorobiphenyl co-treated with PCB 180] results in decreased expression of ISM2 mRNA (PMID 25510870)
- [the compound co-treated with 2,5,2',5'-tetrachlorobiphenyl co-treated with 2,4,5,2',5'-pentachlorobiphenyl co-treated with 2,2',3',4,4',5-hexachlorobiphenyl co-treated with 2,4,5,2',4',5'-hexachlorobiphenyl co-treated with PCB 180] results in increased expression of ITGA4 mRNA (PMID 25510870)
- [the compound co-treated with 2,5,2',5'-tetrachlorobiphenyl co-treated with 2,4,5,2',5'-pentachlorobiphenyl co-treated with 2,2',3',4,4',5-hexachlorobiphenyl co-treated with 2,4,5,2',4',5'-hexachlorobiphenyl co-treated with PCB 180] results in decreased expression of ITGAD mRNA (PMID 25510870)
- [the compound co-treated with 2,5,2',5'-tetrachlorobiphenyl co-treated with 2,4,5,2',5'-pentachlorobiphenyl co-treated with 2,2',3',4,4',5-hexachlorobiphenyl co-treated with 2,4,5,2',4',5'-hexachlorobiphenyl co-treated with PCB 180] results in decreased expression of ITPKA mRNA (PMID 25510870)
- [the compound co-treated with 2,5,2',5'-tetrachlorobiphenyl co-treated with 2,4,5,2',5'-pentachlorobiphenyl co-treated with 2,2',3',4,4',5-hexachlorobiphenyl co-treated with 2,4,5,2',4',5'-hexachlorobiphenyl co-treated with PCB 180] results in decreased expression of ITPR1 mRNA (PMID 25510870)
- [the compound co-treated with 2,5,2',5'-tetrachlorobiphenyl co-treated with 2,4,5,2',5'-pentachlorobiphenyl co-treated with 2,2',3',4,4',5-hexachlorobiphenyl co-treated with 2,4,5,2',4',5'-hexachlorobiphenyl co-treated with PCB 180] results in decreased expression of ITPRID1 mRNA (PMID 25510870)
- [the compound co-treated with 2,5,2',5'-tetrachlorobiphenyl co-treated with 2,4,5,2',5'-pentachlorobiphenyl co-treated with 2,2',3',4,4',5-hexachlorobiphenyl co-treated with 2,4,5,2',4',5'-hexachlorobiphenyl co-treated with PCB 180] results in increased expression of ITSN1 mRNA (PMID 25510870)
- [the compound co-treated with 2,5,2',5'-tetrachlorobiphenyl co-treated with 2,4,5,2',5'-pentachlorobiphenyl co-treated with 2,2',3',4,4',5-hexachlorobiphenyl co-treated with 2,4,5,2',4',5'-hexachlorobiphenyl co-treated with PCB 180] results in increased expression of IWS1 mRNA (PMID 25510870)
- [the compound co-treated with 2,5,2',5'-tetrachlorobiphenyl co-treated with 2,4,5,2',5'-pentachlorobiphenyl co-treated with 2,2',3',4,4',5-hexachlorobiphenyl co-treated with 2,4,5,2',4',5'-hexachlorobiphenyl co-treated with PCB 180] results in decreased expression of JPH1 mRNA (PMID 25510870)
- [the compound co-treated with 2,5,2',5'-tetrachlorobiphenyl co-treated with 2,4,5,2',5'-pentachlorobiphenyl co-treated with 2,2',3',4,4',5-hexachlorobiphenyl co-treated with 2,4,5,2',4',5'-hexachlorobiphenyl co-treated with PCB 180] results in decreased expression of JPH3 mRNA (PMID 25510870)
- [the compound co-treated with 2,5,2',5'-tetrachlorobiphenyl co-treated with 2,4,5,2',5'-pentachlorobiphenyl co-treated with 2,2',3',4,4',5-hexachlorobiphenyl co-treated with 2,4,5,2',4',5'-hexachlorobiphenyl co-treated with PCB 180] results in decreased expression of KALRN mRNA (PMID 25510870)
- [the compound co-treated with 2,5,2',5'-tetrachlorobiphenyl co-treated with 2,4,5,2',5'-pentachlorobiphenyl co-treated with 2,2',3',4,4',5-hexachlorobiphenyl co-treated with 2,4,5,2',4',5'-hexachlorobiphenyl co-treated with PCB 180] results in increased expression of KANTR mRNA (PMID 25510870)
- [the compound co-treated with 2,5,2',5'-tetrachlorobiphenyl co-treated with 2,4,5,2',5'-pentachlorobiphenyl co-treated with 2,2',3',4,4',5-hexachlorobiphenyl co-treated with 2,4,5,2',4',5'-hexachlorobiphenyl co-treated with PCB 180] results in increased expression of KAT14 mRNA (PMID 25510870)
- [the compound co-treated with 2,5,2',5'-tetrachlorobiphenyl co-treated with 2,4,5,2',5'-pentachlorobiphenyl co-treated with 2,2',3',4,4',5-hexachlorobiphenyl co-treated with 2,4,5,2',4',5'-hexachlorobiphenyl co-treated with PCB 180] results in decreased expression of KBTBD12 mRNA (PMID 25510870)
- [the compound co-treated with 2,5,2',5'-tetrachlorobiphenyl co-treated with 2,4,5,2',5'-pentachlorobiphenyl co-treated with 2,2',3',4,4',5-hexachlorobiphenyl co-treated with 2,4,5,2',4',5'-hexachlorobiphenyl co-treated with PCB 180] results in decreased expression of KCNAB2 mRNA (PMID 25510870)
- [the compound co-treated with 2,5,2',5'-tetrachlorobiphenyl co-treated with 2,4,5,2',5'-pentachlorobiphenyl co-treated with 2,2',3',4,4',5-hexachlorobiphenyl co-treated with 2,4,5,2',4',5'-hexachlorobiphenyl co-treated with PCB 180] results in decreased expression of KCNC3 mRNA (PMID 25510870)
- [the compound co-treated with 2,5,2',5'-tetrachlorobiphenyl co-treated with 2,4,5,2',5'-pentachlorobiphenyl co-treated with 2,2',3',4,4',5-hexachlorobiphenyl co-treated with 2,4,5,2',4',5'-hexachlorobiphenyl co-treated with PCB 180] results in decreased expression of KCND2 mRNA (PMID 25510870)
- [the compound co-treated with 2,5,2',5'-tetrachlorobiphenyl co-treated with 2,4,5,2',5'-pentachlorobiphenyl co-treated with 2,2',3',4,4',5-hexachlorobiphenyl co-treated with 2,4,5,2',4',5'-hexachlorobiphenyl co-treated with PCB 180] results in decreased expression of KCND3 mRNA (PMID 25510870)
- [the compound co-treated with 2,5,2',5'-tetrachlorobiphenyl co-treated with 2,4,5,2',5'-pentachlorobiphenyl co-treated with 2,2',3',4,4',5-hexachlorobiphenyl co-treated with 2,4,5,2',4',5'-hexachlorobiphenyl co-treated with PCB 180] results in decreased expression of KCNE2 mRNA (PMID 25510870)
- [the compound co-treated with 2,5,2',5'-tetrachlorobiphenyl co-treated with 2,4,5,2',5'-pentachlorobiphenyl co-treated with 2,2',3',4,4',5-hexachlorobiphenyl co-treated with 2,4,5,2',4',5'-hexachlorobiphenyl co-treated with PCB 180] results in decreased expression of KCNG2 mRNA (PMID 25510870)
- [the compound co-treated with 2,5,2',5'-tetrachlorobiphenyl co-treated with 2,4,5,2',5'-pentachlorobiphenyl co-treated with 2,2',3',4,4',5-hexachlorobiphenyl co-treated with 2,4,5,2',4',5'-hexachlorobiphenyl co-treated with PCB 180] results in decreased expression of KCNG4 mRNA (PMID 25510870)
- [the compound co-treated with 2,5,2',5'-tetrachlorobiphenyl co-treated with 2,4,5,2',5'-pentachlorobiphenyl co-treated with 2,2',3',4,4',5-hexachlorobiphenyl co-treated with 2,4,5,2',4',5'-hexachlorobiphenyl co-treated with PCB 180] results in decreased expression of KCNIP4 mRNA (PMID 25510870)
- [the compound co-treated with 2,5,2',5'-tetrachlorobiphenyl co-treated with 2,4,5,2',5'-pentachlorobiphenyl co-treated with 2,2',3',4,4',5-hexachlorobiphenyl co-treated with 2,4,5,2',4',5'-hexachlorobiphenyl co-treated with PCB 180] results in decreased expression of KCNJ13 mRNA (PMID 25510870)
- [the compound co-treated with 2,5,2',5'-tetrachlorobiphenyl co-treated with 2,4,5,2',5'-pentachlorobiphenyl co-treated with 2,2',3',4,4',5-hexachlorobiphenyl co-treated with 2,4,5,2',4',5'-hexachlorobiphenyl co-treated with PCB 180] results in decreased expression of KCNK12 mRNA (PMID 25510870)
- [the compound co-treated with 2,5,2',5'-tetrachlorobiphenyl co-treated with 2,4,5,2',5'-pentachlorobiphenyl co-treated with 2,2',3',4,4',5-hexachlorobiphenyl co-treated with 2,4,5,2',4',5'-hexachlorobiphenyl co-treated with PCB 180] results in decreased expression of KCNMA1 mRNA (PMID 25510870)
- [the compound co-treated with 2,5,2',5'-tetrachlorobiphenyl co-treated with 2,4,5,2',5'-pentachlorobiphenyl co-treated with 2,2',3',4,4',5-hexachlorobiphenyl co-treated with 2,4,5,2',4',5'-hexachlorobiphenyl co-treated with PCB 180] results in decreased expression of KCNMA1 protein (PMID 25510870)
- [the compound co-treated with 2,5,2',5'-tetrachlorobiphenyl co-treated with 2,4,5,2',5'-pentachlorobiphenyl co-treated with 2,2',3',4,4',5-hexachlorobiphenyl co-treated with 2,4,5,2',4',5'-hexachlorobiphenyl co-treated with PCB 180] results in decreased expression of KCNMB2 mRNA (PMID 25510870)
- [the compound co-treated with 2,5,2',5'-tetrachlorobiphenyl co-treated with 2,4,5,2',5'-pentachlorobiphenyl co-treated with 2,2',3',4,4',5-hexachlorobiphenyl co-treated with 2,4,5,2',4',5'-hexachlorobiphenyl co-treated with PCB 180] results in increased expression of KCNQ2 mRNA (PMID 25510870)
- [the compound co-treated with 2,5,2',5'-tetrachlorobiphenyl co-treated with 2,4,5,2',5'-pentachlorobiphenyl co-treated with 2,2',3',4,4',5-hexachlorobiphenyl co-treated with 2,4,5,2',4',5'-hexachlorobiphenyl co-treated with PCB 180] results in increased expression of KCNQ5 mRNA (PMID 25510870)
- [the compound co-treated with 2,5,2',5'-tetrachlorobiphenyl co-treated with 2,4,5,2',5'-pentachlorobiphenyl co-treated with 2,2',3',4,4',5-hexachlorobiphenyl co-treated with 2,4,5,2',4',5'-hexachlorobiphenyl co-treated with PCB 180] results in decreased expression of KCTD14 mRNA (PMID 25510870)
- [the compound co-treated with 2,5,2',5'-tetrachlorobiphenyl co-treated with 2,4,5,2',5'-pentachlorobiphenyl co-treated with 2,2',3',4,4',5-hexachlorobiphenyl co-treated with 2,4,5,2',4',5'-hexachlorobiphenyl co-treated with PCB 180] results in increased expression of KCTD15 mRNA (PMID 25510870)
- [the compound co-treated with 2,5,2',5'-tetrachlorobiphenyl co-treated with 2,4,5,2',5'-pentachlorobiphenyl co-treated with 2,2',3',4,4',5-hexachlorobiphenyl co-treated with 2,4,5,2',4',5'-hexachlorobiphenyl co-treated with PCB 180] results in increased expression of KDM5B mRNA (PMID 25510870)
- [the compound co-treated with 2,5,2',5'-tetrachlorobiphenyl co-treated with 2,4,5,2',5'-pentachlorobiphenyl co-treated with 2,2',3',4,4',5-hexachlorobiphenyl co-treated with 2,4,5,2',4',5'-hexachlorobiphenyl co-treated with PCB 180] results in increased expression of KDM6B mRNA (PMID 25510870)
- [the compound co-treated with 2,5,2',5'-tetrachlorobiphenyl co-treated with 2,4,5,2',5'-pentachlorobiphenyl co-treated with 2,2',3',4,4',5-hexachlorobiphenyl co-treated with 2,4,5,2',4',5'-hexachlorobiphenyl co-treated with PCB 180] results in increased expression of KDR mRNA (PMID 25510870)
- [the compound co-treated with 2,5,2',5'-tetrachlorobiphenyl co-treated with 2,4,5,2',5'-pentachlorobiphenyl co-treated with 2,2',3',4,4',5-hexachlorobiphenyl co-treated with 2,4,5,2',4',5'-hexachlorobiphenyl co-treated with PCB 180] results in increased expression of KEL mRNA (PMID 25510870)
- [the compound co-treated with 2,5,2',5'-tetrachlorobiphenyl co-treated with 2,4,5,2',5'-pentachlorobiphenyl co-treated with 2,2',3',4,4',5-hexachlorobiphenyl co-treated with 2,4,5,2',4',5'-hexachlorobiphenyl co-treated with PCB 180] results in increased expression of KIF15 mRNA (PMID 25510870)

Compound: 2,4,4'-trichlorobiphenyl (MeSH C081766)
